streptothricin D (cpd40096) in ModelSEED biochemistry

formula C31H63N12O10, charge 5; SMILES NC(=O)O[C@@H]1[C@@H](O)[C@@H](NC(=O)C[C@@H]([NH3+])CCCNC(=O)C[C@@H]([NH3+])CCCNC(=O)C[C@@H]([NH3+])CCC[NH3+])[C@H](NC2=[NH+][C@@H]3[C@H](O)CNC(=O)[C@H]3N2)O[C@@H]1CO; InChIKey WUJTXMVGXDQPNN-OTQKCRDJSA-S

Synonyms: (4S)-6-{[(4S)-4-ammonio-6-{[(4S)-4-ammonio-6-{[(2R,3R,4S,5R,6R)-5-(carbamoyloxy)-4-hydroxy-6-(hydroxymethyl)-2-{[(2E,3aS,7R,7aS)-7-hydroxy-4-oxooctahydro-2H-imidazo[4,5-c]pyridin-2-ylidene]ammonio}tetrahydro-2H-pyran-3-yl]amino}-6-oxohexyl]amino}-6-oxohexyl]amino}-6-oxohexane-1,4-diaminium; antibiotic OP 2C penta-cation; antibiotic OP 2C pentacation; antibiotic OP 2C(5+); racemomycin B penta-cation; racemomycin B pentacation; racemomycin B(5+); streptothricin D penta-cation

ChEBI 60829

Formed in:
- streptothricin D acid => H2O + streptothricin D (rxn49813)
Consumed in:
- Acetyl-CoA + streptothricin D <=> CoA + H+ + N(beta)-acetylstreptothricin D (rxn54198)